Endothelial cilium regulates various signaling pathways involved in the vascular barrier, such as HH and Notch pathways
Functions of Endothelial Cilia in the Regulation of Vascular Barriers. Nan Ma, et al. Front Cell Dev Biol. 2020;8:626. PMC7363763, F2

The endothelial cilium regulates various signaling pathways involved in the vascular barrier, such as HH and Notch pathways. The binding of SHH to PTCH1 leads to SMO activation and enrichment at the cilium. GPR161, the negative regulator of the HH pathway, then is internalized from the cilium. Subsequently, the GLI2/SUFU complex is transported to the ciliary tip by the IFT complex. After the complex is dissociated, GLI2 is activated and translocated to the nucleus. In addition, vascular endothelial growth factor (VEGF) induces the expression of delta like canonical Notch ligand 4 (DLL4), which then binds to Notch1 to activate downstream events.

Text mining of the figure suggests these Homo sapiens genes: SUFU, GLI2, EVC, DLL4, PTCH1, SHH, NOTCH1, GPR161, SMO
